Curated chemical-gene interactions, Comparative Toxicogenomics Database
Organism: Homo sapiens

The compound results in increased expression of protein:
- IL13, IL5, IL6 (PMID 16299307)

Compound: Diphtheria-Tetanus-acellular Pertussis Vaccines (MeSH D022681)
